Pathway figure: IL-12 activation of JAK-STAT pathway
Paper: Cytokines as Biomarkers and Their Respective Clinical Cutoff Levels. Rebecca N. Monastero, et al. Int J Inflam. 2017;2017:4309485. PMC5401738, F1
Possible Homo sapiens genes, matched automatically to the figure's text: TYK2, JAK2, STAT4

Caption: IL-12 activation of JAK-STAT pathway. IL-12 activates a series of phosphorylation events which permit STAT4 molecules to dimerize and translocate to the nucleus, upregulating a proinflammatory cascade. IL-10 has an inhibitory effect on this response transcriptionally.
